Class: enzyme

Ligands:
1. ARI-3531 (inhibitor, inhibition, selective; pIC50 8.9; human; PMID 23594271)
2. S 17092 (inhibitor, inhibition; pKi 8.8; human; PMID 20058865)
3. poststatin (inhibitor, inhibition; human; PMID 8931723)

Target: prolyl endopeptidase
Family: S9: Prolyl oligopeptidase
Genes: human PREP; mouse Prep; rat Prep